Pathway figure: Signaling pathways of macrophage polarization
Paper: Targeting Macrophage Polarization for Reinstating Homeostasis following Tissue Damage. Qiran Du, et al. Int J Mol Sci. 2024 Jul;25(13). PMC11242417, F3
Text mining of the figure suggests these Homo sapiens genes: TLR4, JAK2, TYK2, JAK1, JAK3, SOCS1, SOCS3, IRAK4, TRAF6, STAT3, STAT4, SMAD3, STAT1, STAT6, NOTCH1, ARG1

Caption: Signaling pathways of macrophage polarization. IL-12 activates M1 phenotype macrophages through the JAK/TYK2-STAT4 signaling pathway [144,145]. Monocyte-derived macrophages activate Notch1 and NF-κB under the stimulation of LPS and toll-like receptors, thus polarized M1 macrophages [146,147]. IFN works through the JAK-STAT1 signaling pathway to induce polarization of M1 macrophages [150]. IL-6 stimulates the M1 macrophages via the JAK-STAT3 signaling pathway [151]. SOCS1 can inhibit the signaling pathways of M1 polarization induced by NF-κB and STAT1 [149]. IL-4/IL-13 can lead to M2a phenotype via JAK-STAT6 and PI3K [152,153]. LPS and immune complexes can activate M2b macrophages through NF-κB signaling pathways [154]. IL-10 can drive the M2c activation by the JAK-STAT3 signaling pathway [11,155]. TGF-β activates the M2c phenotype through the SMAD3 signaling pathway [156]. Active glucocorticoids direct M2c polarization by binding to GCR-α, to interact with transcription factors including NF-κB and AP1 [32]. TLR signaling is an important trigger for NF-κB activation in the M2d activation [157]. IL-6 promotes M2d via the signaling of NF-kB and JAK/STAT3 pathways [158]. A2AR regulates the expression of M2d-associated chemokines and polarizing factors through PI3K/AKT/NF-κB pathways [159]. M2f macrophages are stimulated by macrophage apoptotic clearance related to phagocytosis of apoptotic cells, which is mediated by the FcR signaling pathway [160,161]. SOCS3 inhibits STAT3, PI3K, and SMAD3 [149]. In this figure, the solid arrow indicates the stimulation of the signaling pathways, and the dashed arrow indicates the inhibition of signaling pathways. Abbreviations: A2AR, adenosine A2A receptors; AKT, Ak strain transforming; AP1, activator protein 1; Arg-1, arginase-1; Chi3l3, chitinase3-like protein 3; FcR, Fc receptor; GCR-α, glucocorticoid receptor-α; IFN, interferon; IFN-γR, interferon-γ receptor; IL, interleukin; iNOS, inducible nitric oxide synthase; IRAK4, IL-1 receptor-associated kinase 4; JAK, Janus kinase; LPS, lipopolysaccharides; MR, mannose receptor; NF-κB, nuclear factor-κB; NO, nitric oxide; PAF, platelet-activating factor; PDGF, platelet-derived growth factor; PGE2, prostaglandin E2; PI3K, phosphoinositide 3-kinase; ROS, reactive oxygen species; SMAD, suppressor of mother against decapentaplegic; SOCS, suppressors of cytokine signaling; STAT, signal transducer and activator of transcription; TGF, transforming growth factor; TLR, Toll-like receptor; TNF, tumor necrosis factor; TRAF-6, TNF receptor-associated factor-6; TYK2, tyrosine kinase 2; VEGF, vascular endothelial growth factor
